Olfr457 (MGI:MGI:3030291)
GO-CAM causal activity model. Organism: Mus musculus.

Annotated activities:
- Or2r3 acts causally upstream of or within G protein-coupled receptor signaling pathway [PMID 14611657]
- Or2r3 acts causally upstream of or within sensory perception of smell [PMID 14611657]
- Or2r3 has olfactory receptor activity [PMID 14611657]
Other statements:
- Or2r3 (located in membrane) [PMID 14611657]